MARCOL (Homo sapiens): relations recorded in Comparative Toxicogenomics Database

MARCOL is affected by Licochalcone B [PMID 33647349]; sulforaphane [PMID 31838189].